One subsystem of hanpo-GEM, a genome-scale metabolic model of Ogataea polymorpha: 25 reactions and 11 genes.

- 4-diphospho-1D-myo-inositol pentakisphosphate + ATP + 2 H+ -> 4,5-bis(diphospho)-1D-myo-inositol tetrakisphosphate + ADP + H2O in the cytoplasm. 4PP-IP5 pyrophosphorylation to 4,5-PP2-IP4 (EC 2.7.4.21), encoded by Hanpo2_17477. PMID 17412958.
- ATP + H+ + myo-inositol hexakisphosphate -> 5-diphospho-1D-myo-inositol pentakisphosphate + ADP in the cytoplasm. 5-diphosphoinositol-1,2,3,4,6-pentakisphosphate synthase (EC 2.7.4.21), encoded by Hanpo2_17477. PMID 11956213.
- 6-diphospho-1D-myo-inositol pentakisphosphate + ATP + 2 H+ -> 5,6-bis(diphospho)-1D-myo-inositol tetrakisphosphate + ADP + H2O in the cytoplasm. 6PP-IP5 pyrophosphorylation to 5,6-PP2-IP4 (EC 2.7.4.21), encoded by Hanpo2_17477. PMID 17412958.
- ATP + 5 H+ + myo-inositol 1,3,4,5,6-pentakisphosphate + 2 phosphate -> 5,6-bis(diphospho)-1D-myo-inositol tetrakisphosphate + ADP + 2 H2O in the cytoplasm. diphosphoinositol-1,3,4,6-tetrakisphosphate synthase (EC 2.7.4.21), encoded by Hanpo2_17477. PMID 11956213.
- 1D-myo-inositol 1,4,5-trisphosphate + ATP + H+ -> 1D-myo-inositol 1,4,5,6-tetrakisphosphate + ADP in the nucleus. inositol-1,4,5-triphosphate 6-kinase, nucleus (EC 2.7.1.151), encoded by Hanpo2_15319. PMID 11956213.
- 1D-myo-inositol 1,4,5,6-tetrakisphosphate + ATP + H+ -> ADP + myo-inositol 1,3,4,5,6-pentakisphosphate in the nucleus. inositol-1,4,5,6- tetrakisphosphate 3-kinase, nucleus (EC 2.7.1.151), encoded by Hanpo2_15319. PMID 11956213.
- 1D-myo-inositol 1,4,5-trisphosphate + ATP + H+ -> 1D-myo-inositol 1,3,4,5-tetrakisphosphate + ADP in the nucleus. inositol-1,4,5-trisphosphate 3-kinase, nucleus (EC 2.7.1.151), encoded by Hanpo2_15319. PMID 11956213.
- 1D-myo-inositol 1,3,4,5-tetrakisphosphate + ATP + H+ -> ADP + myo-inositol 1,3,4,5,6-pentakisphosphate in the nucleus. inositol-1,3,4,5-triphosphate 6-kinase, nucleus (EC 2.7.1.151), encoded by Hanpo2_15319. PMID 11956213.
- L-serine + palmitoyl-CoA -> 3-ketosphinganine + CO2 + CoA in the endoplasmic reticulum. serine palmitotransferase (EC 2.3.1.50), encoded by (OLD_sce_YBR058C-A and Hanpo2_16570 and Hanpo2_74426) or (Hanpo2_16570 and Hanpo2_74426). PMID 10713067, 18296751, 2066332, 8058731.
- H+ [vacuole] + L-asparagine [vacuole] -> H+ [cytoplasm] + L-asparagine [cytoplasm]. L-aspartate transport, encoded by Hanpo2_15962 or Hanpo2_43664 or Hanpo2_84558. PMID 11274162.
- H+ [vacuole] + L-glutamine [vacuole] -> H+ [cytoplasm] + L-glutamine [cytoplasm]. L-glutamine transport, encoded by Hanpo2_15962 or Hanpo2_43664 or Hanpo2_84558. PMID 11274162.
- L-isoleucine [vacuole] <-> L-isoleucine [cytoplasm]. L-isoleucine transport, encoded by Hanpo2_76352. PMID 17021250.
- H+ [vacuole] + L-isoleucine [vacuole] -> H+ [cytoplasm] + L-isoleucine [cytoplasm]. L-isoleucine transport, encoded by Hanpo2_15962 or Hanpo2_43664 or Hanpo2_84558. PMID 11274162.
- L-leucine [vacuole] <-> L-leucine [cytoplasm]. L-leucine transport, vacuoluar, encoded by Hanpo2_76352. PMID 17021250.
- H+ [vacuole] + L-leucine [vacuole] -> H+ [cytoplasm] + L-leucine [cytoplasm]. L-leucine transport, vacuoluar, encoded by Hanpo2_15962 or Hanpo2_43664 or Hanpo2_84558. PMID 11274162.
- L-tyrosine [vacuole] <-> L-tyrosine [cytoplasm]. L-tyrosine transport, encoded by Hanpo2_76352. PMID 17021250.
- H+ [vacuole] + L-tyrosine [vacuole] -> H+ [cytoplasm] + L-tyrosine [cytoplasm]. L-tyrosine transport, encoded by Hanpo2_15962 or Hanpo2_43664 or Hanpo2_84558. PMID 11274162.
- 1-phosphatidyl-1D-myo-inositol (1-16:0, 2-16:1) + ATP -> H+ + ADP + 1-phosphatidyl-1D-myo-inositol 3-phosphate (1-16:0, 2-16:1) in the vacuolar membrane. phosphatidylinositol 3-kinase (1-16:0, 2-16:1), vacuolar membrane (EC 2.7.1.137, 2.7.11.1), encoded by OLD_sce_YBR097W and Hanpo2_93981. PMID 22345606.
- ATP + 1-phosphatidyl-1D-myo-inositol (1-16:1, 2-16:1) -> H+ + ADP + 1-phosphatidyl-1D-myo-inositol 3-phosphate (1-16:1, 2-16:1) in the vacuolar membrane. phosphatidylinositol 3-kinase (1-16:1, 2-16:1), vacuolar membrane (EC 2.7.1.137, 2.7.11.1), encoded by OLD_sce_YBR097W and Hanpo2_93981. PMID 22345606.
- ATP + 1-phosphatidyl-1D-myo-inositol (1-18:0, 2-16:1) -> H+ + ADP + 1-phosphatidyl-1D-myo-inositol 3-phosphate (1-18:0, 2-16:1) in the vacuolar membrane. phosphatidylinositol 3-kinase (1-18:0, 2-16:1), vacuolar membrane (EC 2.7.1.137, 2.7.11.1), encoded by OLD_sce_YBR097W and Hanpo2_93981. PMID 22345606.
- ATP + 1-phosphatidyl-1D-myo-inositol (1-18:1, 2-16:1) -> H+ + ADP + 1-phosphatidyl-1D-myo-inositol 3-phosphate (1-18:1, 2-16:1) in the vacuolar membrane. phosphatidylinositol 3-kinase (1-18:1, 2-16:1), vacuolar membrane (EC 2.7.1.137, 2.7.11.1), encoded by OLD_sce_YBR097W and Hanpo2_93981. PMID 22345606.
- ATP + 1-phosphatidyl-1D-myo-inositol (1-16:0, 2-18:1) -> H+ + ADP + 1-phosphatidyl-1D-myo-inositol 3-phosphate (1-16:0, 2-18:1) in the vacuolar membrane. phosphatidylinositol 3-kinase (1-16:0, 2-18:1), vacuolar membrane (EC 2.7.1.137, 2.7.11.1), encoded by OLD_sce_YBR097W and Hanpo2_93981. PMID 22345606.
- ATP + 1-phosphatidyl-1D-myo-inositol (1-16:1, 2-18:1) -> H+ + ADP + 1-phosphatidyl-1D-myo-inositol 3-phosphate (1-16:1, 2-18:1) in the vacuolar membrane. phosphatidylinositol 3-kinase (1-16:1, 2-18:1), vacuolar membrane (EC 2.7.1.137, 2.7.11.1), encoded by OLD_sce_YBR097W and Hanpo2_93981. PMID 22345606.
- ATP + 1-phosphatidyl-1D-myo-inositol (1-18:0, 2-18:1) -> H+ + ADP + 1-phosphatidyl-1D-myo-inositol 3-phosphate (1-18:0, 2-18:1) in the vacuolar membrane. phosphatidylinositol 3-kinase (1-18:0, 2-18:1), vacuolar membrane (EC 2.7.1.137, 2.7.11.1), encoded by OLD_sce_YBR097W and Hanpo2_93981. PMID 22345606.
- ATP + 1-phosphatidyl-1D-myo-inositol (1-18:1, 2-18:1) -> H+ + ADP + 1-phosphatidyl-1D-myo-inositol 3-phosphate (1-18:1, 2-18:1) in the vacuolar membrane. phosphatidylinositol 3-kinase (1-18:1, 2-18:1), vacuolar membrane (EC 2.7.1.137, 2.7.11.1), encoded by OLD_sce_YBR097W and Hanpo2_93981. PMID 22345606.

Subsystem: Autophagy - yeast